# sn-glycerol-3-phosphate import ATP-binding protein UgpC (ugpC, b3450, UniProt P10907)

Organism: Escherichia coli K-12 MG1655
EC: 7.6.2.10
Location: Cell inner membrane; Peripheral membrane protein
General function: Involved in nucleotide binding
Specific function: Part of the ABC transporter complex UgpABCE involved in sn-glycerol-3-phosphate import. Responsible for energy coupling to the transport system (Probable). Can also transport glycerophosphoryl diesters

## Reactions
ADP + Phosphate + 4 Hydrogen ion + Heme + Nickel(2+) + Iron chelate + Taurine + Molybdate + Magnesium + Fe3+ + Potassium + Polyamine + vitamin B12 + Sulfate + glycerol-3-phosphate + Phosphonate + D-Maltose <=> Adenosine triphosphate + 3 Hydrogen ion + Water (R00086; PMID 21988831)

## Metabolites
Adenosine triphosphate; ADP; Glycerol 2-phosphate; Glycerol 3-phosphate; Glycerophosphocholine; Glycerophosphoglycerol; Glycerophosphoserine; Glycerylphosphorylethanolamine; Hydrogen ion; Inorganic phosphate; Phosphate; Sn-Glycero-3-phospho-1-inositol; Water

## Gene Ontology
Component: ATP-binding cassette (ABC) transporter complex; macromolecular complex; protein complex
Function: adenyl nucleotide binding; adenyl ribonucleotide binding; ATP binding; ATPase activity; binding; catalytic activity; hydrolase activity; hydrolase activity, acting on acid anhydrides; hydrolase activity, acting on acid anhydrides, catalyzing transmembrane movement of substances; hydrolase activity, acting on acid anhydrides, in phosphorus-containing anhydrides; nucleoside binding; nucleoside-triphosphatase activity; nucleotide binding; purine nucleoside binding; pyrophosphatase activity; transporter activity
Process: establishment of localization; transport

## References
PMID 363686, PMID 9278503, PMID 9711545, PMID 2842304, PMID 8282692, PMID 16738553, PMID 8407831, PMID 1987150, PMID 3062310, PMID 7042685, PMID 8041620, PMID 7836304